pbpC to ycsN operon
Bacillus subtilis 168, SubtiWiki

Genes in order:
1. pbpC (BSU_04140): class B penicillin-binding protein 3
2. ycsN (BSU_04150): unknown
